Ig lambda-1 chain C regions (gene IGLC1, UniProt P0CG04, HMDBP11568, locus 22q11.2)

Organism: Homo sapiens
Type: enzyme
General function: Involved in antigen binding
Domains: C1-set (PF07654)

Associated metabolites:
Pyroglutamic acid (PMID 10592235)

References:
PMID 4415202, PMID 2515285, PMID 2115572, PMID 6273747